# YRDC
Organism: Homo sapiens
Identifier: Q86U90
Protein name: Threonylcarbamoyl-AMP synthase

Regulation collected from pathway and interaction resources:
- AR (Androgen receptor) regulates transcription of YRDC [HTRIdb; PMID 20610535]

Intercellular roles and location: intracellular, plasma membrane